Organism: Homo sapiens
Source: PhosphoSitePlus regulatory sites

Modified sites with a known effect (10):
- K60 ubiquitylation: RSLDVVGkIKREIQN | domain Pkinase | function: enzymatic activity, inhibited | PMID 31996460
- T172 phosphorylation: SDGEFLRtSCGSPNY | domain Pkinase | function: activity, induced; protein degradation; molecular association, regulation; intracellular localization; phosphorylation; enzymatic activity, induced | process: cell cycle regulation; carcinogenesis, induced; carcinogenesis, altered; carcinogenesis, inhibited; apoptosis, induced; cell growth, inhibited; transcription, altered; signaling pathway regulation; autophagy, induced; cell growth, induced; apoptosis, inhibited; cytoskeletal reorganization; transcription, inhibited | protein binding: EGLN1 (induced) | note: induces mitophagy;  ; Induces ACC1 phosphorylation;  cellular energy metabolism, regulated | PMID 12391032; 15465812; 22304913; 22456184; 22561688; 23612973; 23716691; 23863464; 23982736; 32102879; 32209483; 32209654; 32565538; 32685103; 33219302; 33335306; 33755959; 33760042; 33898950; 34064003; 34193159; 34247189; 34421352; 34482636; 34604061; 34673141; 34787456; 34820368; 34921013; 34998825; 35035775; 35061665; 35290799; 35508122; 35522655; 35582406; 35761398; 35780182; 35975969; 35977966; 36008391; 36079767; 36139911; 36243112; 36387221; 36481655; 36611139; 36690274; 37661833; 37821951; 38292173; 38298330; 38312619; 38354087
- Y179 phosphorylation: TSCGSPNyAAPEVIS | domain Pkinase | function: enzymatic activity, inhibited; phosphorylation | process: apoptosis, induced; autophagy, inhibited; signaling pathway regulation | note: inhibits phosphorylation at T172, regulates ULK1 signaling | PMID 34673141
- K379 ubiquitylation: PLIADSPkARCPLDA | function: enzymatic activity, inhibited | PMID 31996460
- K391 ubiquitylation: LDALNTTkPKSLAVK | function: enzymatic activity, inhibited | PMID 31996460
- K411 methylation: LGIRSQSkPYDIMAE | process: signaling pathway regulation | note: AMPK-mTOR signaling balance | PMID 37998381
- K424 methylation: AEVYRAMkQLDFEWK | process: signaling pathway regulation | note: AMPK-mTOR signaling balance | PMID 37998381
- Y436 phosphorylation: EWKVVNAyHLRVRRK | domain AdenylateSensor | function: enzymatic activity, inhibited | process: autophagy, inhibited | note: TNF induced inhibition of autophagy | PMID 27626315
- K470 ubiquitylation: RSYLLDFkSIDDEVV | domain AdenylateSensor | function: enzymatic activity, inhibited | PMID 31996460
- S491 phosphorylation: STPQRSCsAAGLHRP | domain AdenylateSensor | process: cell growth, induced; autophagy, altered | PMID 27390127; 35595099

Protein: PRKAA2 (protein kinase AMP-activated catalytic subunit alpha 2)
Protein type: Autophagy; EC 2.7.11.1; EC 2.7.11.27; EC 2.7.11.31; KINASE; Kinase, protein; Protein kinase, CAMK; Protein kinase, Ser/Thr (non-receptor)
UniProt: P54646
